ITGB4
Type: protein
Organism: Homo sapiens
Identifier: P16144
Protein name: Integrin beta-4

Targets:
1. ITGB4 up-regulates the activity of PTK2 (indirect). PMID 15688067
2. ITGB4 up-regulates PI3K (complex) by binding. PMID 9428518
3. ITGB4 up-regulates PIK3CA by binding. PMID 9428518
4. ITGB4 up-regulates PIK3CB by binding. PMID 9428518
5. ITGB4 up-regulates PIK3CD by binding. PMID 9428518
6. ITGB4 up-regulates PIK3CG by binding. PMID 9428518
7. ITGB4 up-regulates the activity of PMP22 by binding. PMID 16436605
8. ITGB4 is a component of A6/b4 integrin (complex). PMID 16988024